CSNK1E
Type: protein
Organism: Homo sapiens
Identifier: P49674
Protein name: Casein kinase I isoform epsilon

Targets:
- CSNK1E up-regulates the activity of APC by phosphorylation at Ser1392, Ser1279. PMID 11487578
- CSNK1E up-regulates AXIN1 by phosphorylation; target in GSK3B/Axin/APC. PMID 12000790
- CSNK1E up-regulates the activity of BID by phosphorylation at Thr59, Ser64. PMID 11583622
- CSNK1E up-regulates the activity of DVL1 by phosphorylation at Ser139, Ser142. PMID 16965538
- CSNK1E up-regulates DVL2 by phosphorylation at Ser143, Thr224. PMID 22609948
- CSNK1E up-regulates the activity of DVL2 by phosphorylation. PMID 10517632
- CSNK1E up-regulates GSK3B/Axin/APC (complex) by phosphorylation. PMID 12000790
- CSNK1E up-regulates LRP6 by phosphorylation at Ser1430, Ser1420. PMID 16513652
- CSNK1E up-regulates the activity of PPP1R1B by phosphorylation. PMID 18991847
- CSNK1E up-regulates ROR2 by phosphorylation. PMID 15375164
- CSNK1E up-regulates TCF3 by phosphorylation. PMID 11524435
- CSNK1E up-regulates the activity of TRAF3 by phosphorylation at Ser349, Tyr116, Tyr446. PMID 26928339, PMID 32779804
- CSNK1E down-regulates the activity of CDH1 by phosphorylation at Ser844. PMID 17353278
- CSNK1E down-regulates the activity of CSNK1E by phosphorylation at Ser323, Ser405, Thr407, Thr337, Thr325, Thr334, Ser408, Ser368. PMID 10542239
- CSNK1E down-regulates the activity of CTNNB1 by phosphorylation at Ser45. PMID 12176352
- CSNK1E down-regulates CTNNB1 by phosphorylation at Ser45. PMID 12000790
- CSNK1E down-regulates CTNND1 by phosphorylation at Ser268. PMID 3133391
- CSNK1E down-regulates the activity of DVL3 by phosphorylation at Ser280, Ser311. PMID 24993822
- CSNK1E down-regulates EIF4EBP1 by phosphorylation at Thr41, Thr50. PMID 24247720
- CSNK1E down-regulates LEF1 by phosphorylation. PMID 15747065
- CSNK1E down-regulates PER1 by phosphorylation. PMID 15917222
- CSNK1E destabilizes PER1 by phosphorylation. PMID 11865049
- CSNK1E destabilizes PER2 by phosphorylation at Ser480. PMID 17525164, PMID 15767683, PMID 30425162
- CSNK1E destabilizes PER3 by phosphorylation. PMID 11865049
- CSNK1E down-regulates the activity of PER3 by phosphorylation at Ser633, Ser625, Ser622, Ser628, Ser634, Thr635. PMID 11865049
- CSNK1E down-regulates WWTR1 by phosphorylation at Ser314. PMID 24715453
- CSNK1E down-regulates YAP1 by phosphorylation at Ser403, Ser400; target modified by phosphorylation:Ser127. PMID 24715453, PMID 23431053